LexA regulon
Bacillus licheniformis DSM 13, RegPrecise 3

Biological process: SOS response
Effector: DNA damage
Regulator family: LexA
Regulator locus tag: BLi02032
Regulog: LexA - Bacillales
Regulator type: Transcription factor
Regulation mode: repressor
Size: 31 genes in 18 operons
Method: comparative genomics reconstruction; positions are relative to the first gene's start codon

Regulated operons:
Operon ypuD
  Site: CAGAATGTACATTCGT at -177 (score 4)
  ypuD (BLi02476): Hypothetical protein
Operon yozL
  Site: AAAAACATTAGTTTGT at -349 (score 4.8)
  yozL (BLi00626): Hypothetical protein
Operon yneB-ynzC-tkt-yneE-yneF
  Sites: ACAAACATAGGTTCGA at -425 (score 5.1); AGAAACATTTGTTCGT at -395 (score 4.9); CCGAACAAACATTCTG at -357 (score 4)
  yneB (BLi02034): Site-specific recombinase, DNA invertase
  ynzC (BLi02035): Hypothetical protein
  tkt (BLi02036): Transketolase (EC 2.2.1.1)
  yneE (BLi02037): Hypothetical protein
  yneF (BLi02038): Hypothetical protein
Operon yhjD
  Site: CAGAACAAATGTTCCT at -45 (score 4.6)
  yhjD (BLi01120): Hypothetical protein
Operon xkdA
  Site: CAGAACATTCGTTCGA at -30 (score 4.9)
  xkdA (BLi01317): Phage-like element PBSX protein xkdA
Operon uvrB-uvrA
  Site: CCGAACTTTAGTTCGT at -81 (score 4.9)
  uvrB (BLi03759): Excinuclease ABC subunit B
  uvrA (BLi03758): Excinuclease ABC subunit A
Operon sda
  Site: CAGAACGATTGTTCTC at -145 (score 4.2)
  sda (BLi02762): Sporulation inhibitor sda
Operon pbpX
  Site: ACGAACATTTGTTCTT at -149 (score 5.3)
  pbpX (BLi00181): penicillin-binding endopeptidase X
Operon recA
  Sites: TCGAATTTCAGTTCGC at -259 (score 4.3); TCGAATATGCGTTCGC at -86 (score 4.8)
  recA (BLi01918): Recombination protein A
Operon lexA
  Sites: ATGAATTTGTGTTTGT at -346 (score 4.1); CAGAATGTTTGTTCGG at -141 (score 4.2); ACGAACAAATGTTTCT at -103 (score 4.6); TCGAACCTATGTTTGT at -73 (score 5.1)
  lexA (BLi02032): SOS-response transcriptional repressor
Operon hupA
  Site: AGGAATATTTGTTCGT at -280 (score 4.8)
  hupA (BLi02414): DNA-binding protein HU 1
Operon dnaE-ytsJ
  Site: AAGAACATTTGTTTCT at -74 (score 4.5)
  dnaE (BLi03072): DNA polymerase III alpha subunit (EC 2.7.7.7)
  ytsJ (BLi03071): NADP-dependent malic enzyme (EC 1.1.1.40)
Operon BH1502
  Site: AAGAACAAATGTTCGT at -41 (score 5.4)
  BH1502 (BLi00182): Hypothetical protein
Operon ytrH-ytrI
  Site: AGAAACAAATGTTCTT at -81 (score 4.7)
  ytrH (BLi03073): Sporulation membrane protein
  ytrI (BLi03074): Sporulation membrane protein
Operon pcrA-ligA-yerH
  Site: TAGAACATATGTTTGA at -33 (score 5.2)
  pcrA (BLi00715): ATP-dependent DNA helicase
  ligA (BLi00716): NAD-dependent DNA ligase
  yerH (BLi00717): Putative lipoprotein
Operon yhaO-yhaN-yhaM-yhaL
  Site: TAGAACGTGCATTCGC at -51 (score 3.8)
  yhaO (BLi01068): DNA repair exonuclease family protein YhaO
  yhaN (BLi01069): DNA double-strand break repair rad50 ATPase
  yhaM (BLi01070): 3'-5' exoribonuclease yhaM (EC 3.1.-.-)
  yhaL (BLi01071): Conserved hypothetical protein
Operon yhjE-sipV
  Site: AGGAACATTTGTTCTG at -179 (score 4.5)
  yhjE (BLi01121): Alkaline phosphatase like protein
  sipV (BLi01122): Signal peptidase I (EC 3.4.21.89)
Operon vpr
  Site: AAGAACGTATATTCCC at -213 (score 3.7)
  vpr (BLi04019): Minor extracellular protease vpr precursor (EC 3.4.21.-)
